fatty acid biosynthesis initiation (mitochondria) (MetaCyc pathway; reactions matched in BKMS-react)

-  (EC 2.3.1); beta-ketoacyl-[acyl-carrier-protein] synthase III (EC 2.3.1.180) [Escherichia coli K-12 fabH; Arabidopsis thaliana At1g62640; Bacillus subtilis subsp. subtilis str. 168 fabHA, fabHB]; [acyl-carrier-protein] S-acetyltransferase (EC 2.3.1.38) [Homo sapiens FASN; Mus musculus Fasn; Saccharomyces cerevisiae S288C FAS1]; [acyl-carrier-protein] S-malonyltransferase (EC 2.3.1.39) [Homo sapiens MCAT, FASN; Mus musculus Mcat, Fasn; Saccharomyces cerevisiae S288C MCT1, FAS1; Escherichia coli K-12 fabD; Bacillus subtilis subsp. subtilis str. 168 fabD, pksC, pksE]; fatty-acid synthase system (EC 2.3.1.85) [Homo sapiens FASN; Mus musculus Fasn]; fatty-acyl-CoA synthase system (EC 2.3.1.86) [Saccharomyces cerevisiae S288C FAS1, FAS2]; holo-[acyl-carrier-protein] synthase (EC 2.7.8.7) [Homo sapiens AASDHPPT; Mus musculus Aasdhppt; Saccharomyces cerevisiae S288C LYS5, PPT2; Escherichia coli K-12 acpS, acpT; Bacillus subtilis subsp. subtilis str. 168 acpS, sfp]: acetyl-CoA + an [acyl-carrier protein] = CoA + an acetyl-[acyl-carrier protein]
   note: natural substrates
   ids: KEGG R01624; MetaCyc ACP-S-ACETYLTRANSFER-RXN; SABIO-RK 1766; BRENDA BR44038
-  (EC 2.3.1); [acyl-carrier-protein] S-malonyltransferase (EC 2.3.1.39) [Homo sapiens MCAT, FASN; Mus musculus Mcat, Fasn; Saccharomyces cerevisiae S288C MCT1, FAS1; Escherichia coli K-12 fabD; Bacillus subtilis subsp. subtilis str. 168 fabD, pksC, pksE]; fatty-acid synthase system (EC 2.3.1.85) [Homo sapiens FASN; Mus musculus Fasn]; fatty-acyl-CoA synthase system (EC 2.3.1.86) [Saccharomyces cerevisiae S288C FAS1, FAS2]: malonyl-CoA + an [acyl-carrier protein] = CoA + a malonyl-[acyl-carrier protein]
   note: natural substrates
   ids: KEGG R01626; MetaCyc MALONYL-COA-ACP-TRANSACYL-RXN; SABIO-RK 1767; BRENDA BR44039
- dicarboxylate-CoA ligase (EC 6.2.1.23); malonate-CoA ligase (EC 6.2.1.76) [Homo sapiens ACSF3; Mus musculus Acsf3; Arabidopsis thaliana AAE13]: ATP + malonate + CoA = AMP + diphosphate + malonyl-CoA
   note: natural substrates
   ids: KEGG R04157; MetaCyc DICARBOXYLATE--COA-LIGASE-RXN,RXN-12359; BRENDA BR53490
-  (EC 2.3.1); beta-ketoacyl-[acyl-carrier-protein] synthase II (EC 2.3.1.179) [Escherichia coli K-12 fabF; Bacillus subtilis subsp. subtilis str. 168 fabF]; beta-ketoacyl-[acyl-carrier-protein] synthase I (EC 2.3.1.41) [Homo sapiens FASN, OXSM; Mus musculus Fasn, Oxsm; Saccharomyces cerevisiae S288C CEM1, FAS2; Escherichia coli K-12 fabB; Arabidopsis thaliana KAS1, KAS2, KAS]; fatty-acid synthase system (EC 2.3.1.85) [Homo sapiens FASN; Mus musculus Fasn]; fatty-acyl-CoA synthase system (EC 2.3.1.86) [Saccharomyces cerevisiae S288C FAS1, FAS2]: acetyl-[acyl-carrier protein] + malonyl-[acyl-carrier protein] = 3-oxobutanoyl-[acyl-carrier protein] + CO2 + [acyl-carrier protein]
   note: natural substrates
   ids: KEGG R04355; MetaCyc 3-OXOACYL-ACP-SYNTH-BASE-RXN; SABIO-RK 4051; BRENDA BS376191
Gene names in square brackets are Swiss-Prot proteins with that EC number.